BioModels MODEL1703060000: Ahmad2017 - Genome-scale metabolic model (iGT736) of Geobacillus thermoglucosidasius (C56-YS93) (part 5 of 5)

Ahmad2017 - Genome-scale metabolic model (iGT736) of Geobacillus thermoglucosidasius (C56-YS93)
This model is described in the article:
A Genome Scale Model of Geobacillus thermoglucosidasius (C56-YS93) reveals its biotechnological potential on rice straw hydrolysate
Ahmad Ahmada, Hassan B. Hartmanb, S. Krishnakumara, David A. Fellb, Mark G. Poolmanb, Shireesh Srivastavaa
Journal of Biotechnology
Abstract:
Rice straw is a major crop residue which is burnt in many countries, creating significant air pollution. Thus, alternative routes for disposal of rice straw are needed. Biotechnological treatment of rice straw hydrolysate has potential to convert this agriculture waste into valuable biofuel(s) and platform chemicals. Geobacillus thermoglucosidasius is a thermophile with properties specially suited for use as a biocatalyst in lignocellulosic bioprocesses, such as high optimal temperature and tolerance to high levels of ethanol. However, the capabilities of Geobacillus thermoglucosidasius to utilize sugars in rice straw hydrolysate for making bioethanol and other platform chemicals have not been fully explored. In this work, we have created a genome scale metabolic model (denoted iGT736) of the organism containing 736 gene products, 1159 reactions and 1163 metabolites. The model was validated both by purely theoretical approaches and by comparing the behaviour of the model to previously published experimental results. The model was then used to determine the yields of a variety of platform chemicals from glucose and xylose — two primary sugars in rice straw hydrolysate. A comparison with results from a model of Escherichia coli shows that Geobacillus thermoglucosidasius is capable of producing a wider range of products, and that for the products also produced by Escherichia coli, the yields are comparable. We also discuss strategies to utilise arabinose, a minor component of rice straw hydrolysate, and propose additional reactions to lead to the synthesis of xylitol, not currently produced by Geobacillus thermoglucosidasius. Our results provide additional motivation for the current exploration of the industrial potential of Geobacillus thermoglucosidasius and we make our model publicly available to aid the development of metabolic engineering strategies for this organism.

767. RXN-14224: NAD + CPD-15163 + WATER <=> NADH + CPD-661 + 2 PROTON
768. RXN-14225: NAD + D-GLUCURONOLACTONE + 2 WATER <=> NADH + 3 PROTON + D-GLUCARATE
769. RXN-14227: NICOTINATE_NUCLEOTIDE <=> CPD-8259 + Pi
770. RXN-14228: CPD0-2231 + ATP <=> ADP + DITP
771. RXN-14229: PROTON + FAD + CPD-196 <=> FADH2 + CPD0-2108
772. RXN-14256: GLN + WATER + ATP + CPD-9049 => ADP + CPD-15182 + PROTON + Pi + GLT
773. RXN-14257: WATER + GLN + CPD-15182 + ATP => ADP + PROTON + CPD-689 + Pi + GLT
774. RXN-14262: LAUROYLCOA-CPD + PROTON + FAD <=> FADH2 + CPD-7222
775. RXN-14264: ISOVALERYL-COA + PROTON + FAD => 3-METHYL-CROTONYL-COA + FADH2
776. RXN-14266: 3-HYDROXY-ISOVALERYL-COA <=> CPD-1083
777. RXN-14267: WATER + CPD-15184 => NACMUR + L-ALPHA-ALANINE
778. RXN-14268: LAUROYLCOA-CPD + ACETYL-COA <=> COA-GROUP + CPD-10284
779. RXN-14270: PPI + AICAR <=> PRPP + CPD-3762
780. RXN-14271: CPD0-2232 + NAD => NADH + 3-OXOPALMITOYL-COA + PROTON
781. RXN-14274: CPD-10267 + ACETYL-COA <=> CO-A + CPD0-2105
782. RXN-14275: CPD0-2224 + NAD <=> CPD0-2106 + NADH
783. RXN-14276: CPD0-2108 <=> CPD0-2224
784. RXN-14277: ACETYL-COA + HEXANOYL-COA <=> CO-A + CPD0-2106
785. RXN-14278: PROTON + FAD + HEXANOYL-COA <=> FADH2 + CPD0-2121
786. RXN-14280: NAD + CPD-1084 + WATER <=> NADH + CPD-12443 + 2 PROTON
787. RXN-14284: Pi + MALTOPENTAOSE => GLC-1-P + MALTOTETRAOSE
788. RXN-14285: Pi + MALTOHEXAOSE => GLC-1-P + MALTOPENTAOSE
789. RXN-14286: Pi + CPD0-1133 => GLC-1-P + MALTOHEXAOSE
790. RXN-14290: CPD-12377 + DATP => PROTON + CPD-13851
791. RXN-14301: MET <=> CPD-7671 + CPD-15056
792. RXN-14315: NADH + COBALT-FACTOR-III <=> NAD + CPD-9040
793. RXN-14325: AMMONIUM + UTP + ATP => CTP + ADP + 2 PROTON + Pi
794. RXN-14370: WATER + CPD-15240 => P-NITROPHENOL + D-Glucopyranuronate + PROTON
795. RXN-14393: CPD0-1163 + NAD => CPD-15244 + NADH + PROTON
796. RXN-14394: CPD-7221 + ACETYL-COA <=> CO-A + CPD-15244
797. RXN-14396: HYDROXYMETHYLBILANE <=> WATER + CPD-11444
798. RXN-14471: WATER + PYRROLINE-HYDROXY-CARBOXYLATE + PROTON <=> L-4-HYDROXYGLUTAMATE_SEMIALDEHYDE
799. RXN-14569: HCO3 + THR + ATP => PPI + WATER + CPD-15435
800. RXN-1461: WATER + SUCROSE => CPD-15382 + GLC
801. RXN-14686: 2 NADP + CPD-15522 => 2 NADPH + 2 PROTON + CPD-15521
802. RXN-14693: D-Glucopyranuronate <=> CPD-15530
803. RXN-14715: NADPH + PROTON + CPD-15566 => NADP + CPD-15567
804. RXN-14727: WATER + PROPIONAMIDE => PROPIONATE + AMMONIUM
805. RXN-14728: WATER + ACETAMIDE => ACET + AMMONIUM
806. RXN-14730: CPD-15586 <=> 2-KETO-3-DEOXY-6-P-GLUCONATE + AMMONIUM
807. RXN-14753: D-Galactopyranuronate <=> CPD-15633
808. RXN-14772: WATER + CPD-15666 => CPD-15653
809. RXN-14773: CPD-15653 + NAD => CPD-15667 + NADH + PROTON
810. RXN-14774: CPD-15667 + CO-A => ACETYL-COA + CPD-15668
811. RXN-14776: NADPH + PROTON + CPD-15654 => NADP + CPD-15655
812. RXN-14778: WATER + CPD-15656 => CPD-15657
813. RXN-14786: WATER + CPD-15675 => CPD-15652
814. RXN-14787: CPD-15652 + NAD => PROTON + NADH + CPD-15676
815. RXN-14788: CO-A + CPD-15676 => ACETYL-COA + CPD-15677
816. RXN-14790: NADPH + PROTON + CPD-15661 => NADP + CPD-15655
817. RXN-14791: WATER + CPD-15661 => CPD-15662
818. RXN-14792: CPD-15662 + NAD => CPD-15678 + PROTON + NADH
819. RXN-14793: CPD-15678 + CO-A => CPD-15663 + ACETYL-COA
820. RXN-14794: WATER + CPD-15663 => CPD-15658
821. RXN-14798: NAD + CPD-15686 => CPD-15687 + NADH + PROTON
822. RXN-14799: CO-A + CPD-15687 => CPD-15688 + ACETYL-COA
823. RXN-14802: CPD-15690 + NAD => PROTON + NADH + CPD-15691
824. RXN-14803: CO-A + CPD-15691 => CPD-15692 + ACETYL-COA
825. RXN-14808: CPD-15699 <=> L-arabinopyranose
826. RXN-14809: L-arabinofuranose <=> L-arabinopyranose
827. RXN-14811: CPD-15616 <=> CPD-9569
828. RXN-14812: CPD-15709 <=> FRUCTOSE-6P
829. RXN-14814: L-ASPARTATE + PROTON + ATP => PPI + CPD0-915
830. RXN-14815: MANNOSE-6P <=> CPD-15711
831. RXN-14816: CPD-1241 <=> CPD-15712
832. RXN-14882: CPD-15818 <=> CPD-10330
833. RXN-14883: CPD-15818 <=> D-Ribopyranose
834. RXN-14903: PRO + ETR-Quinones <=> L-DELTA1-PYRROLINE_5-CARBOXYLATE + ETR-Quinols + PROTON
835. RXN-14907: HYPOTAURINE + PYRUVATE <=> L-ALPHA-ALANINE + CPD-15830
836. RXN-14908: WATER + CPD-15830 <=> SO3 + PROTON + ACETALD
837. RXN-14930: 8-AMINO-7-OXONONANOATE + LYS <=> ALLYSINE + DIAMINONONANOATE
838. RXN-14971: ETR-Quinones + SUC => ETR-Quinols + FUM
839. RXN-14986: NAD + CPD-1130 => NADH + CPD-3618 + CARBON-DIOXIDE
840. RXN-14997: CPD-15318 <=> CPD-15895
841. RXN-15003: LysW-C-Terminal-L-Glutamate + ATP + GLT => Pi + ADP + PROTON + LysW-L-glutamate
842. RXN-15004: WATER + LysW-L-ornithine <=> LysW-C-Terminal-L-Glutamate + L-ORNITHINE
843. RXN-15005: LysW-L-glutamate + ATP <=> LysW-L-glutamate-5-phosphate + ADP
844. RXN-15006: LysW-L-glutamate-5-phosphate + PROTON + NADPH => NADP + LysW-L-glutamate-5-semialdehyde + Pi
845. RXN-15007: LysW-L-ornithine + 2-KETOGLUTARATE <=> GLT + LysW-L-glutamate-5-semialdehyde
846. RXN-15043: L-1-LYSOPHOSPHATIDATE + OLEOYL-COA <=> CO-A + CPD-8268
847. RXN-15044: DIHYDROXY-ACETONE-PHOSPHATE + OLEOYL-COA <=> CO-A + CPD-15924
848. RXN-15045: GLYCEROL-3P + OLEOYL-COA <=> CO-A + L-1-LYSOPHOSPHATIDATE
849. RXN-15046: NADPH + CPD-15924 + PROTON <=> L-1-LYSOPHOSPHATIDATE + NADP
850. RXN-15121: CPD-15056 <=> CPD-16013
851. RXN-15122: THR <=> WATER + PROTON + CPD-15056
852. RXN-15123: WATER + PROTON + CPD-16013 <=> 2-OXOBUTANOATE + AMMONIUM
853. RXN-15124: 2-AMINOACRYLATE <=> CPD-16015
854. RXN-15125: SER <=> WATER + 2-AMINOACRYLATE + PROTON
855. RXN-15127: CPD-16015 + WATER + PROTON <=> PYRUVATE + AMMONIUM
856. RXN-15131: L-CYSTATHIONINE => 2-AMINOACRYLATE + HOMO-CYS + PROTON
857. RXN-15137: CPD-13717 => SELENOHOMOCYSTEINE + 2-AMINOACRYLATE + 2 PROTON
858. RXN-15139: CPD-12377 + ADENINE <=> CPD0-2461 + PROTON
859. RXN-15148: HOMO-CYS => HS + PROTON + CPD-15056
860. RXN-15341: FMNH2 + CPD0-1958 + OXYGEN-MOLECULE <=> WATER + 2 PROTON + FMN + SO3 + CPD-16549
861. RXN-15345: CPD-15318 <=> CPD-16551
862. RXN-15346: CPD-16551 <=> CPD-15895
863. RXN-15348: HS + OXIDIZED-GLUTATHIONE <=> GLUTATHIONE + CPD-11281
864. RXN-15356: CPD-16566 <=> CPD-16567
865. RXN-15513: 2-PG <=> G3P
866. RXN-161: NADH + BUTANAL + PROTON => BUTANOL + NAD
867. RXN-1685: GLC + ATP => ADP + GLC-6-P
868. RXN-22: CANAVANINOSUCCINATE => FUM + CANAVANINE
869. RXN-2901: B-ALANINE + 2-KETOGLUTARATE <=> GLT + MALONATE-S-ALD
870. RXN-34: WATER + CANAVANINE => L-CANALINE + UREA + PROTON
871. RXN-3443: NAD + GAP + WATER => G3P + NADH + 2 PROTON
872. RXN-3641: CO-A + 3-KETO-ADIPYL-COA => SUC-COA + ACETYL-COA
873. RXN-37: NAD + CPD-30 + WATER => NADH + CPD-35 + 2 PROTON
874. RXN-4822: N-ACETYL-L-2-AMINO-6-OXO-PIMELATE + GLT => CPD-1771 + 2-KETOGLUTARATE
875. RXN-5901: NADPH + ACETOACETYL-COA + PROTON => CPD-650 + NADP
876. RXN-6268: BETAINE-ALDEHYDE-HYDRATE <=> WATER + BETAINE_ALDEHYDE
877. RXN-6283: FORMYL-THF-GLU-N + ADP + Pi <=> FORMATE + THF-GLU-N + ATP
878. RXN-7282: CPD-6761 <=> OXOPENTENOATE
879. RXN-7566: PROTON + GLY + Red-Thioredoxin + Pi => ACETYL-P + AMMONIUM + WATER + Ox-Thioredoxin
880. RXN-7607: IMP + WATER <=> INOSINE + Pi
881. RXN-7609: GMP => Pi + GUANOSINE
882. RXN-7644: SORBITOL + NAD <=> CPD-15382 + NADH + PROTON
883. RXN-7657: ISOBUTANOL + NAD <=> PROTON + NADH + CPD-7000
884. RXN-7682: NAD + WATER + HYPOXANTHINE <=> NADH + XANTHINE + PROTON
885. RXN-7693: NAD + CPD-7032 <=> PROTON + NADH + CPD-7031
886. RXN-7694: NAD + CPD-7033 => METHYLBUT-CPD + NADH + PROTON
887. RXN-7700: NAD + CPD-7035 => PHENYLACETALDEHYDE + NADH + PROTON
888. RXN-7719: BCAA-dehydrogenase-DH-lipoyl + NAD <=> NADH + PROTON + BCAA-dehydrogenase-lipoyl
889. RXN-7737: LL-DIAMINOPIMELATE + 2-KETOGLUTARATE <=> DELTA1-PIPERIDEINE-2-6-DICARBOXYLATE + PROTON + WATER + GLT
890. RXN-7800: PROTON + CPD-7100 <=> 2K-4CH3-PENTANOATE + CARBON-DIOXIDE
891. RXN-7908: CPD-5881 <=> WATER + BIOPTERIN
892. RXN-7913: DCMP + ATP <=> ADP + DCDP
893. RXN-7968-(NAD): NADH + 3-DEHYDRO-SHIKIMATE + PROTON => SHIKIMATE + NAD
894. RXN-7968-(NADP): NADPH + 3-DEHYDRO-SHIKIMATE + PROTON => SHIKIMATE + NADP
895. RXN-8001: 2 NAD + WATER + HISTIDINOL <=> 2 NADH + 3 PROTON + HIS
896. RXN-8505: 4-HYDROXYPHENYLACETATE + FADH2 + OXYGEN-MOLECULE => CPD-782 + PROTON + WATER + FAD
897. RXN-8529: CPD-13339 <=> CPD-8742
898. RXN-8642: OXALO-SUCCINATE => 2-KETOGLUTARATE + CARBON-DIOXIDE
899. RXN-8643: MESO-TARTRATE + NAD => CPD-66 + NADH + PROTON
900. RXN-8672: OXYGEN-MOLECULE + D-ALANINE => PYRUVATE + HYDROGEN-PEROXIDE + AMMONIUM
901. RXN-8673: OXYGEN-MOLECULE + SARCOSINE <=> METHYLAMINE + HYDROGEN-PEROXIDE + GLYOX
902. RXN-8674: OXYGEN-MOLECULE + CPD-10490 <=> HYDROGEN-PEROXIDE + ETHANAMINE + GLYOX
903. RXN-8748: WATER + CPD-8978 => Pi + ETOH
904. RXN-8761: S-ADENOSYLMETHIONINE + CPD-9040 => ADENOSYL-HOMO-CYS + CPD-9041
905. RXN-8762: CPD-9041 + S-ADENOSYLMETHIONINE => PROTON + ADENOSYL-HOMO-CYS + CPD-9042
906. RXN-8769: 2 GLN + 2 ATP + CPD-9049 <=> 2 ADP + CPD-689 + 2 Pi + 2 GLT
907. RXN-8770: WATER + ADENOSYLCOBALAMIN-5-P => Pi + ADENOSYLCOBALAMIN
908. RXN-8771: NADH + FMNH2 + PROTON + OXYGEN-MOLECULE <=> NAD + DIMETHYLBENZIMIDAZOLE + ERYTHROSE-4P + CPD-15999
909. RXN-8772: L-ARABITOL + NADP <=> NADPH + PROTON + L-arabinopyranose
910. RXN-8773: NADP + XYLITOL => NADPH + CPD-15377 + PROTON
911. RXN-8783: L-GULONATE => WATER + L-GULONO-1-4-LACTONE
912. RXN-8784: CPD-329 <=> PROTON + ASCORBATE
913. RXN-8899: WATER + 2-AMINOACRYLATE + PROTON <=> PYRUVATE + AMMONIUM
914. RXN-8975: C3 + CPD-9646 => UMP + C4
915. RXN-8976: UDP-N-ACETYL-D-GLUCOSAMINE + C4 => UDP + CPD-7695 + PROTON
916. RXN-8991: WATER + CPD-9451 => 2-D-THREO-HYDROXY-3-CARBOXY-ISOCAPROATE
917. RXN-8999: FARNESYL-PP + 8 DELTA3-ISOPENTENYL-PP <=> 8 PPI + UNDECAPRENYL-DIPHOSPHATE
918. RXN-9025: CPD0-1027 + Pi <=> GLC-1-P
919. RXN-9157: CPD-9699 + GLUTATHIONE => CYS-GLY + CPD-9700
920. RXN-9190: PROTON + DIHYDROXYNAPHTHOATE + ALL-TRANS-HEPTAPRENYL-DIPHOSPHATE <=> PPI + CPD-12117 + CARBON-DIOXIDE
921. RXN-9191: CPD-12117 + S-ADENOSYLMETHIONINE => CPD-12125 + PROTON + ADENOSYL-HOMO-CYS
922. RXN-9205: CPD-12118 + S-ADENOSYLMETHIONINE <=> CPD-12126 + ADENOSYL-HOMO-CYS
923. RXN-9220: CPD-12116 + S-ADENOSYLMETHIONINE <=> CPD-12124 + ADENOSYL-HOMO-CYS
924. RXN-9310: CPD-9924 <=> PYRUVATE + CPD-9923
925. RXN-9311: CPD-9925 + WATER => CO-A + DIHYDROXYNAPHTHOATE + PROTON
926. RXN-9382: CPD-9998 + ACETYL-COA <=> CO-A + CPD-9999
927. RXN-9508: CPD-10188 + FMNH2 + OXYGEN-MOLECULE => CPD-10189 + WATER + FMN + GLYOX
928. RXN-9510: FMNH2 + NAD => FMN + NADH + 2 PROTON
929. RXN-9518: NADPH + 3-oxo-hexanoyl-ACPs + PROTON => NADP + R-3-hydroxyhexanoyl-ACPs
930. RXN-9524: NADPH + 3-Oxo-octanoyl-ACPs + PROTON => NADP + 3-Hydroxy-octanoyl-ACPs
931. RXN-9532: 3-oxo-dodecanoyl-ACPs + NADPH + PROTON => NADP + R-3-hydroxydodecanoyl-ACPs
932. RXN-9540: NADPH + 3-oxo-palmitoyl-ACPs + PROTON => NADP + R-3-Hydroxypalmitoyl-ACPs
933. RXN-9554: Petroselinoyl-ACPs + NADP => NADPH + Petrosel-2-enoyl-ACPs
934. RXN-9623: PALMITATE + ATP + CO-A => PALMITYL-COA + PPI + AMP
935. RXN-9633: NADPH + PROTON + 3-oxo-stearoyl-ACPs => R-3-hydroxystearoyl-ACPs + NADP
936. RXN-9644: OLEATE-CPD + ATP + CO-A => PPI + OLEOYL-COA + AMP
937. RXN-9659: 2-Octenoyl-ACPs + NADH + PROTON => Octanoyl-ACPs + NAD
938. RXN-9660: NADH + PROTON + Trans-D2-decenoyl-ACPs => Decanoyl-ACPs + NAD
939. RXN-9673: ATP + CO-A + LINOLEIC_ACID => PPI + CPD-18 + AMP
940. RXN-969: OXYGEN-MOLECULE + GLYCOLLATE => HYDROGEN-PEROXIDE + GLYOX
941. RXN-9758: NAD + WATER + CPD-10472 <=> NADH + 2 PROTON + SS-DIMETHYL-BETA-PROPIOTHETIN
942. RXN-9772: L-ASPARTATE + FUM => SUC + IMINOASPARTATE + PROTON
943. RXN-9781: D-5-Monosubstituted-Hydantoins <=> L-5-Monosubstituted-Hydantoins
944. RXN-9797: CPD-71 <=> CPD-10505
945. RXN-9845: CPD-72 <=> CPD-10588
946. RXN-9910: NAD + WATER + CPD-10660 => NADH + 2 PROTON + CPD-3486
947. RXN-9929: DI-H-OROTATE + FUM => OROTATE + SUC
948. RXN-9952: CPD-2961 + NADP => NADPH + RIBULOSE-5P + CARBON-DIOXIDE
949. RXN-9958-(NAD): NAD + MALONATE-S-ALD + CO-A <=> NADH + CARBON-DIOXIDE + ACETYL-COA
950. RXN-9958-(NADP): MALONATE-S-ALD + CO-A + NADP <=> CARBON-DIOXIDE + NADPH + ACETYL-COA
951. RXN-9985: Beta-D-Fructofuranosides + WATER <=> CPD-15382
952. RXN-9987: WATER + UDP-N-ACETYL-D-GLUCOSAMINE => UDP + CPD-13462 + PROTON
953. RXN-9990: CPD0-1123 + CTP <=> PPI + CMP-N-ACETYL-NEURAMINATE
954. RXN0-1382: OXALATE + FORMYL-COA <=> FORMATE + OXALYL-COA
955. RXN0-1461: COPROPORPHYRINOGEN_III + 2 PROTON + OXYGEN-MOLECULE => PROTOPORPHYRINOGEN + 2 WATER + 2 CARBON-DIOXIDE
956. RXN0-2042: CPD-207 + PROTON + NADPH + OXYGEN-MOLECULE => WATER + CPD0-2362 + NADP
957. RXN0-2044: NAD + 3-HYDROXYADIPYL-COA <=> 3-KETO-ADIPYL-COA + NADH + PROTON
958. RXN0-2301: ETF-Oxidized + ISOVALERYL-COA <=> 3-METHYL-CROTONYL-COA + ETF-Reduced
959. RXN0-2361: L-ALA-GAMMA-D-GLU-DAP + ATP + UDP-N-ACETYLMURAMATE => ADP + PROTON + Pi + UDP-AAGM-DIAMINOHEPTANEDIOATE
960. RXN0-2381: INDOLE-3-GLYCEROL-P <=> GAP + INDOLE
961. RXN0-2382: INDOLE + SER <=> WATER + TRP
962. RXN0-262: CPD-8123 + GTP + PROTON <=> CPD-582 + PPI
963. RXN0-2621: CPD-8180 + WATER => CPD-8534
964. RXN0-271: NADPH + ETR-Quinones + PROTON => ETR-Quinols + NADP
965. RXN0-302: 2-PHOSPHO-4-CYTIDINE-5-DIPHOSPHO-2-C-MET <=> CMP + 2C-METH-D-ERYTHRITOL-CYCLODIPHOSPHATE
966. RXN0-305: OH-PYR <=> TARTRONATE-S-ALD
967. RXN0-3962: WATER + ACETALD + NADP => 2 PROTON + NADPH + ACET
968. RXN0-4022: 2 NADPH + 7-CYANO-7-DEAZAGUANINE + 3 PROTON => 7-AMINOMETHYL-7-DEAZAGUANINE + 2 NADP
969. RXN0-4401: WATER + NADH => AMP + NMNH + 2 PROTON
970. RXN0-4621: WATER + CPD0-882 + ATP <=> ADP + PROTON + CPD0-881
971. RXN0-4641: WATER + CPD0-881 <=> L-LACTATE + N-ACETYL-D-GLUCOSAMINE-6-P
972. RXN0-5114: 3-P-SERINE => Pi + SER
973. RXN0-5141: CPD-702 + NADP <=> NADPH + CPD-703
974. RXN0-5182: Pi + MALTOTETRAOSE <=> GLC-1-P + MALTOTRIOSE
975. RXN0-5183: WATER + MALTOTRIOSE => GLC + MALTOSE
976. RXN0-5184: Pi + Starch => GLC-1-P
977. RXN0-5199: Pi + GUANOSINE <=> RIBOSE-1P + GUANINE
978. RXN0-5224: PROTON + HCO3 => WATER + CARBON-DIOXIDE
979. RXN0-5226: CPD0-1081 <=> N-ACETYL-D-GLUCOSAMINE + CPD0-882
980. RXN0-5227: WATER + CPD0-1082 => L-ALA-GAMMA-D-GLU-DAP + D-ALANINE
981. RXN0-5260: ETR-Quinones + GLYCEROL-3P <=> DIHYDROXY-ACETONE-PHOSPHATE + ETR-Quinols
982. RXN0-5293-(NAD): NAD + WATER + SUCC-S-ALD <=> NADH + SUC + 2 PROTON
983. RXN0-5295: WATER + CPD-1162 => HYDROQUINONE + GLC-6-P
984. RXN0-5297: WATER + CPD-1181 => CPD-173 + GLC-6-P
985. RXN0-5330: UBIQUINONE-8 + NADH + PROTON => NAD + CPD-9956
986. RXN0-5359: 2 GTP => 2 PPI + C-DI-GMP
987. RXN0-5395: WATER + 3-BETA-D-GLUCOSYLGLUCOSE => 2 GLC
988. RXN0-5405: 2 C6 <=> CPD-12231 + UNDECAPRENYL-DIPHOSPHATE + PROTON
989. RXN0-5408: WATER + D-MYO-INOSITOL-1-MONOPHOSPHATE => Pi + MYO-INOSITOL
990. RXN0-5462: GTP + WATER => GDP + Pi + PROTON
991. RXN0-6369: NITRATE + CPD-9956 => UBIQUINONE-8 + NITRITE
992. RXN0-6373: UBIQUINONE-8 + GLC <=> GLC-D-LACTONE + CPD-9956
993. RXN0-6427: WATER + GDP-TP => GTP + PPI + PROTON
994. RXN0-6491: UBIQUINONE-8 + DI-H-OROTATE => OROTATE + CPD-9956
995. RXN0-6510: CPD0-2362 <=> CPD0-2363
996. RXN0-6513: WATER + CPD0-2365 => 3-HYDROXYADIPYL-COA
997. RXN0-6565: DIHYDRO-THYMINE + NAD <=> PROTON + NADH + THYMINE
998. RXN0-6941: 9 PROTON + NADPH + 2 CPD0-2482 => 2 CPD0-2483 + NADP + 2 FE+2
999. RXN0-6948: MET + ACETYL-COA <=> CO-A + CPD0-2015
1000. RXN0-6973: FMNH2 + CPD-3744 + OXYGEN-MOLECULE => WATER + 2 PROTON + FMN + SO3 + BUTANAL
1001. RXN0-6994: WATER + CPD0-2499 => GLC-6-P + METOH
1002. RXN0-7001: WATER + DIACETYLCHITOBIOSE-6-PHOSPHATE <=> CPD0-2501 + ACET
1003. RXN0-7002: WATER + CPD0-2501 <=> N-ACETYL-D-GLUCOSAMINE-6-P + GLUCOSAMINE
1004. RXN0-7008: UBIQUINONE-8 + PRO => L-DELTA1-PYRROLINE_5-CARBOXYLATE + PROTON + CPD-9956
1005. RXN0-7080: CPD-12377 + CTP => 5-HYDROXY-CTP + PROTON
1006. RXN0-742: ATP + HCO3 + 5-PHOSPHORIBOSYL-5-AMINOIMIDAZOLE => ADP + CPD0-181 + Pi
1007. RXN0-743: CPD0-181 <=> PHOSPHORIBOSYL-CARBOXY-AMINOIMIDAZOLE
1008. RXN0-882: NAD + 2C-METH-D-ERYTHRITOL-CYCLODIPHOSPHATE => WATER + HYDROXY-METHYL-BUTENYL-DIP + NADH
1009. RXN0-884-(NAD): NADH + PROTON + HYDROXY-METHYL-BUTENYL-DIP => NAD + CPD-4211 + WATER
1010. RXN0-884-(NADP): PROTON + NADPH + HYDROXY-METHYL-BUTENYL-DIP => WATER + NADP + CPD-4211
1011. RXN0-901: XANTHINE + NAD <=> URATE + NADH
1012. RXN1G-1057: cis-cis-D19-31-C50-2-ACPs + NAD => PROTON + NADH + trans-D2-cis-cis-D19-31-C50-3-ACPs
1013. RXN1G-1117: cis-cis-D13-31-C50-2-ACPs + NAD => trans-D2-cis-cis-D13-31-C50-3-ACPs + PROTON + NADH
1014. RXN1G-1130: cis-delta19-C38-ACPs + NAD => trans-D2-cis-D19-C38-ACPs + NADH + PROTON
1015. RXN1G-1325: cis-cis-D15-33-C52-2-ACPs + NAD => trans-D2-cis-cis-D15-33-C52-3-ACPs + NADH + PROTON
1016. RXN1G-171: cis-delta5-lignoceroyl-ACPs + NAD => NADH + trans-D2-cis-D5-lignoceroyl-ACPs + PROTON
1017. RXN1G-193: cis-cis-D5-17-C36-2-ACPs + NAD => PROTON + trans-D2-cis-cis-D5-17-C36-3-ACPs + NADH
1018. RXN1G-196: cis-cis-D11-23-C42-2-ACPs + NAD => PROTON + NADH + trans-D2-cis-cis-D11-23-C42-3-ACPs
1019. RXN1G-210: cis-delta11-melissoyl-ACPs + NAD => trans-D2-cis-D11-melissoyl-ACPs + NADH + PROTON
1020. RXN1G-248: cis-cis-D5-23-C42-2-ACPs + NAD => PROTON + NADH + trans-D2-cis-cis-D5-23-C42-3-ACPs
1021. RXN1G-276: cis-cis-D17-35-C54-2-ACPs + NAD => NADH + trans-D2-cis-cis-D17-35-C54-3-ACPs + PROTON
1022. RXN1G-285: cis-delta9-montanoyl-ACPs + NAD => NADH + PROTON + trans-D2-cis-D9-montanoyl-ACPs
1023. RXN1G-299: cis-delta13-lacceroyl-ACPs + NAD => trans-D2-cis-D13-lacceroyl-ACPs + NADH + PROTON
1024. RXN1G-337: cis-cis-D13-25-C44-2-ACPs + NAD => NADH + trans-D2-cis-cis-D13-25-C44-3-ACPs + PROTON
1025. RXN1G-339: cis-cis-D7-19-C38-2-ACPs + NAD => trans-D2-cis-cis-D7-19-C38-3-ACPs + NADH + PROTON
1026. RXN1G-349: NADP + R-3-hydroxyarachidoyl-ACPs => 3-oxo-arachidoyl-ACPs + NADPH + PROTON
1027. RXN1G-37: NAD + cis-delta7-cerotoyl-ACPs => trans-D2-cis-D7-cerotoyl-ACPs + NADH + PROTON
1028. RXN1G-395: Arachidoyl-ACPs + NAD => PROTON + trans-delta2-arachidoyl-ACPs + NADH
1029. RXN1G-396: NAD + cis-delta15-gheddoyl-ACPs => PROTON + NADH + trans-D2-cis-D15-gheddoyl-ACPs
1030. RXN1G-4355: CPD1G-277 + HCO3 + ATP => CPD1G-332 + ADP + PROTON + Pi
1031. RXN1G-468: cis-cis-D7-25-C44-2-ACPs + NAD => trans-D2-cis-cis-D7-25-C44-3-ACPs + NADH + PROTON
1032. RXN1G-471: cis-cis-D19-37-C56-2-ACPs + NAD => PROTON + NADH + trans-D2-cis-cis-D19-37-C56-3-ACPs
1033. RXN1G-488: NAD + Behenoyl-ACPs => trans-delta2-behenoyl-ACPs + NADH + PROTON
1034. RXN1G-508: R-3-hydroxylignoceroyl-ACPs + NADP => NADPH + 3-oxo-lignoceroyl-ACPs + PROTON
1035. RXN1G-509: cis-cis-D9-21-C40-2-ACPs + NAD => PROTON + NADH + trans-D2-cis-cis-D9-21-C40-3-ACPs
1036. RXN1G-526: NAD + Lignoceroyl-ACPs => PROTON + NADH + trans-delta2-lignoceroyl-ACPs
1037. RXN1G-607: cis-cis-D15-27-C46-2-ACPs + NAD => trans-D2-cis-cis-D15-27-C46-3-ACPs + NADH + PROTON
1038. RXN1G-679: cis-cis-D21-39-C58-2-ACPs + NAD => NADH + trans-D2-cis-cis-D21-39-C58-3-ACPs + PROTON
1039. RXN1G-686: cis-cis-D9-27-C46-2-ACPs + NAD => PROTON + NADH + trans-D2-cis-cis-D9-27-C46-3-ACPs
1040. RXN1G-820: NAD + cis-cis-D17-29-C48-2-ACPs => trans-D2-cis-cis-D17-29-C48-3-ACPs + PROTON + NADH
1041. RXN1G-915: cis-cis-D11-29-C48-2-ACPs + NAD => trans-D2-cis-cis-D11-29-C48-3-ACPs + NADH + PROTON
1042. RXN1G-962: cis-delta17-C36-ACPs + NAD => trans-D2-cis-D17-C36-ACPs + NADH + PROTON
1043. RXN3DJ-64: UDP-GLUCURONATE + WATER => UDP + D-Glucopyranuronate + PROTON
1044. RXN66-1: HYDROGEN-PEROXIDE + ETOH => ACETALD
1045. RXN66-3: NAD + ACETALD => ACET + NADH
1046. RXN66-478: PHYTOL + NAD => PROTON + NADH + CPD-14926
1047. RXN66-479: NAD + WATER + CPD-14926 => NADH + 2 PROTON + CPD-14927
1048. RXN66-480: ATP + CO-A + CPD-14927 => PPI + CPD-14928 + AMP
1049. RXN66-484: ATP + CO-A + PRISTANATE <=> CPD-14675 + PPI + AMP
1050. RXN66-532: GLC-1-P <=> GLC-6-P
1051. RXN66-545: 4-HYDROXY-L-PROLINE + ETR-Quinones <=> ETR-Quinols + PYRROLINE-HYDROXY-CARBOXYLATE + PROTON
1052. RXN66-555: CYS + 4-P-PANTOTHENATE + ATP => PPI + PROTON + R-4-PHOSPHOPANTOTHENOYL-L-CYSTEINE + AMP
1053. RXN6666-5: NAD + WATER + 34-DIHYDROXYPHENYLACETALDEHYDE <=> CPD-782 + NADH + 2 PROTON
1054. RXNI-3: MAL + CPD-9718 => CPD-12125 + OXALACETIC_ACID
1055. RXNMETA-12672: WATER + CPDMETA-13650 + NADP <=> 2 PROTON + NADPH + CPD0-2364
1056. RXNQT-4191: THIAMINE-P => THIAMINE + Pi
1057. RXNQT-4366: CPD-6442 <=> CPD-110 + METOH
1058. S-ADENMETSYN-RXN: WATER + MET + ATP <=> PPI + S-ADENOSYLMETHIONINE + Pi
1059. SAICARSYN-RXN: L-ASPARTATE + PHOSPHORIBOSYL-CARBOXY-AMINOIMIDAZOLE + ATP => ADP + PROTON + P-RIBOSYL-4-SUCCCARB-AMINOIMIDAZOLE + Pi
1060. SAMDECARB-RXN: PROTON + S-ADENOSYLMETHIONINE <=> S-ADENOSYLMETHIONINAMINE + CARBON-DIOXIDE
1061. SERINE-O-ACETTRAN-RXN: SER + ACETYL-COA <=> CO-A + ACETYLSERINE
1062. SHIKIMATE-5-DEHYDROGENASE-RXN: SHIKIMATE + NADP <=> NADPH + 3-DEHYDRO-SHIKIMATE
1063. SHIKIMATE-KINASE-RXN: SHIKIMATE + ATP <=> PROTON + ADP + SHIKIMATE-5P
1064. SHIKIMATE-PQQ-RXN: UBIQUINONE-8 + SHIKIMATE => 3-DEHYDRO-SHIKIMATE + CPD-9956
1065. SIROHEME-FERROCHELAT-RXN: SIROHYDROCHLORIN + FE+2 <=> 2 PROTON + SIROHEME
1066. SO4_tx: x_SO4 => SULFATE
1067. SORBITOL_tx: SORBITOL => x_SORBITOL
1068. SPERMIDINESYN-RXN: S-ADENOSYLMETHIONINAMINE + PUTRESCINE <=> PROTON + SPERMIDINE + 5-METHYLTHIOADENOSINE
1069. SPONTPRO-RXN: WATER + L-DELTA1-PYRROLINE_5-CARBOXYLATE + PROTON <=> L-GLUTAMATE_GAMMA-SEMIALDEHYDE
1070. SUCCCOASYN-RXN: ADP + SUC-COA + Pi <=> SUC + ATP + CO-A
1071. SUCCDIAMINOPIMDESUCC-RXN: WATER + N-SUCCINYLLL-2-6-DIAMINOPIMELATE <=> SUC + LL-DIAMINOPIMELATE
1072. SUCCGLUALDDEHYD-RXN: NAD + WATER + CPD-822 => NADH + 2 PROTON + N2-SUCCINYLGLUTAMATE
1073. SUCCINATE-DEHYDROGENASE-UBIQUINONE-RXN: UBIQUINONE-8 + SUC => FUM + CPD-9956
1074. SUCCINATE-SEMIALDEHYDE-DEHYDROGENASE-RXN: NAD + SUCC-S-ALD => NADH + SUC
1075. SUCCSEMIALDDEHYDROG-RXN: WATER + SUCC-S-ALD + NADP <=> SUC + 2 PROTON + NADPH
1076. SUCROSE-PHOSPHATE-SYNTHASE-RXN: FRUCTOSE-6P + CPD-12575 <=> UDP + PROTON + SUCROSE-6P
1077. SUCROSE-SYNTHASE-RXN: CPD-15382 + CPD-12575 <=> UDP + SUCROSE
1078. SULFATE-ADENYLYLTRANS-RXN: SULFATE + ATP <=> APS + PPI
1079. SULFITE-REDUCT-RXN: 5 PROTON + 3 NADPH + SO3 => 3 WATER + HS + 3 NADP
1080. SULFOCYS-RXN: ACETYLSERINE + S2O3 <=> SULFO-CYSTEINE + ACET
1081. SUPEROX-DISMUT-RXN: 2 PROTON + 2 SUPER-OXIDE <=> OXYGEN-MOLECULE + HYDROGEN-PEROXIDE
1082. Ser_tx: SER => x_SER
1083. SucCoA_tx: SUC-COA => x_SucCoA
1084. Suc_tx: SUC => x_SUC
1085. TARTRATE-DECARBOXYLASE-RXN: TARTRATE <=> GLYCERATE + CARBON-DIOXIDE
1086. TARTRATE-DEHYDROGENASE-RXN: TARTRATE + NAD => CPD-66 + NADH + PROTON
1087. TAURINE-AMINOTRANSFERASE-RXN: TAURINE + PYRUVATE <=> L-ALPHA-ALANINE + SULFOACETALDEHYDE
1088. TEICHOIC_ACID-RXN_1: CPD-606 + 2 UDP-N-ACETYL-D-GLUCOSAMINE + CPD-9646 => UDP + UMP + 2 PROTON + CPD-5802 + CMP
1089. TEICHOIC_ACID-RXN_2: CPD-5802 + CPD-606 => CMP + Prenyl-P-P-GlcNAc-ManNAc-P-Gro
1090. TEICHOIC_ACID-RXN_3: CPD-12575 + Prenyl-P-P-GlcNAc-ManNAc-P-Gro => UDP + Prenyl-P-P-GlcNAc-ManNAc-P-Gro-Gro
1091. TEICHOIC_ACID-RXN_4: Peptidoglycan + Prenyl-P-P-GlcNAc-ManNAc-P-Gro-Gro => PeptdGlycan-Prenyl-P-P-GlcNAc-ManNAc-P-Gro-Gro + CPD-9646
1092. TEICHOIC_ACID-SYN-RXN: PeptdGlycan-Prenyl-P-P-GlcNAc-ManNAc-P-Gro-Gro => Teichoic_Acid
1093. THI-P-KIN-RXN: THIAMINE-P + ATP <=> THIAMINE-PYROPHOSPHATE + ADP
1094. THI-P-SYN-RXN: THZ-P + PROTON + AMINO-HYDROXYMETHYL-METHYLPYRIMIDINE-PP => PPI + THIAMINE-P
1095. THIAMIN-PYROPHOSPHOKINASE-RXN: THIAMINE + ATP => AMP + THIAMINE-PYROPHOSPHATE
1096. THIAMINASE-RXN: WATER + THIAMINE <=> HMP + THZ + PROTON
1097. THIAZOLSYN3-RXN: ATP + THZ => THZ-P + PROTON + ADP
1098. THIOREDOXIN-REDUCT-NADPH-RXN: NADPH + Ox-Thioredoxin + PROTON => NADP + Red-Thioredoxin
1099. THREDEHYD-RXN: THR => 2-OXOBUTANOATE + AMMONIUM
1100. THRESYN-RXN: O-PHOSPHO-L-HOMOSERINE => Pi + THR
1101. THYKI-RXN: THYMIDINE + ATP <=> TMP + PROTON + ADP
1102. THYM-PHOSPH-RXN: Pi + THYMIDINE <=> DEOXY-D-RIBOSE-1-PHOSPHATE + THYMINE
1103. THYMIDYLATESYN-RXN: DUMP + METHYLENE-THF <=> TMP + DIHYDROFOLATE
1104. TIGLYLCOA-HYDROXY-RXN: CPD-1083 + WATER => 2-METHYL-3-HYDROXY-BUTYRYL-COA
1105. TRANS-HEXAPRENYLTRANSTRANSFERASE-RXN: FARNESYL-PP + 4 DELTA3-ISOPENTENYL-PP <=> 4 PPI + ALL-TRANS-HEPTAPRENYL-DIPHOSPHATE
1106. TRANS-RXN-241A: WATER + ATP => PROTON + Pi + ADP
1107. TRANSALDOL-RXN: GAP + D-SEDOHEPTULOSE-7-P <=> FRUCTOSE-6P + ERYTHROSE-4P
1108. TRE6PHYDRO-RXN: TREHALOSE-6P <=> GLC + GLC-6-P
1109. TRIOSEPISOMERIZATION-RXN: DIHYDROXY-ACETONE-PHOSPHATE <=> GAP
1110. TRYPSYN-RXN: INDOLE-3-GLYCEROL-P + SER => WATER + GAP + TRP
1111. TSA-REDUCT-RXN-(NAD): GLYCERATE + NAD => PROTON + NADH + TARTRONATE-S-ALD
1112. TSA-REDUCT-RXN-(NADP): NADP + GLYCERATE => NADPH + PROTON + TARTRONATE-S-ALD
1113. TYROSINE-AMINOTRANSFERASE-RXN: P-HYDROXY-PHENYLPYRUVATE + GLT => 2-KETOGLUTARATE + TYR
1114. Teichoic_Acid_tx: Teichoic_Acid => x_Teichoic_Acid
1115. Thr_tx: THR => x_THR
1116. Trp_tx: TRP => x_TRP
1117. Tyr_tx: TYR => x_TYR
1118. UDP-GLUCURONATE-4-EPIMERASE-RXN: UDP-GLUCURONATE <=> UDP-D-GALACTURONATE
1119. UDP-GLUCURONATE-5-EPIMERASE-RXN: UDP-GLUCURONATE <=> CPD-223
1120. UDP-Glucose_tx: CPD-12575 => x_UDPglc
1121. UDP-NACMUR-ALA-LIG-RXN: L-ALPHA-ALANINE + ATP + UDP-N-ACETYLMURAMATE => ADP + PROTON + CPD0-1456 + Pi
1122. UDP-NACMURALA-GLU-LIG-RXN: D-GLT + CPD0-1456 + ATP => ADP + PROTON + UDP-AA-GLUTAMATE + Pi
1123. UDP-NACMURALGLDAPLIG-RXN: UDP-AA-GLUTAMATE + ATP + MESO-DIAMINOPIMELATE => ADP + PROTON + Pi + UDP-AAGM-DIAMINOHEPTANEDIOATE
1124. UDPGLCNACEPIM-RXN: UDP-N-ACETYL-D-GLUCOSAMINE <=> UDP-MANNAC
1125. UDPGLUCEPIM-RXN: CPD-12575 <=> CPD-14553
1126. UDPKIN-RXN: UDP + ATP => UTP + ADP
1127. UDPMANNACADEHYDROG-RXN: 2 NAD + WATER + UDP-MANNAC <=> UDP-MANNACA + 2 NADH + 3 PROTON
1128. UDPNACETYLGLUCOSAMENOLPYRTRANS-RXN: UDP-N-ACETYL-D-GLUCOSAMINE + PHOSPHO-ENOL-PYRUVATE <=> Pi + UDP-ACETYL-CARBOXYVINYL-GLUCOSAMINE
1129. UDPREDUCT-RXN: UDP + Red-Thioredoxin => WATER + DUDP + Ox-Thioredoxin
1130. UGD-RXN: CPD-12575 + 2 NAD + WATER <=> UDP-GLUCURONATE + 3 PROTON + 2 NADH
1131. UNDECAPRENYL-DIPHOSPHATASE-RXN: WATER + UNDECAPRENYL-DIPHOSPHATE => Pi + PROTON + CPD-9646
1132. URA-PHOSPH-RXN: Pi + DEOXYURIDINE <=> DEOXY-D-RIBOSE-1-PHOSPHATE + URACIL
1133. URACIL-PRIBOSYLTRANS-RXN: URACIL + PRPP => PPI + UMP
1134. UREA-CARBOXYLASE-RXN: UREA + CARBON-DIOXIDE + ATP => ADP + CPD-578 + Pi
1135. UREASE-RXN: WATER + UREA + 2 PROTON <=> CARBON-DIOXIDE + 2 AMMONIUM
1136. UREIDOGLYCOLATE-LYASE-RXN: CPD-1091 => UREA + GLYOX
1137. URIDINEKIN-RXN: ATP + URIDINE => UMP + ADP
1138. URKI-RXN: GTP + URIDINE <=> GDP + UMP
1139. UROGENDECARBOX-RXN: UROPORPHYRINOGEN-III + 4 PROTON <=> COPROPORPHYRINOGEN_III + 4 CARBON-DIOXIDE
1140. UROGENIIISYN-RXN: HYDROXYMETHYLBILANE <=> UROPORPHYRINOGEN-III + WATER
1141. URPHOS-RXN: Pi + URIDINE <=> RIBOSE-1P + URACIL
1142. UTP_tx: UTP => x_UTP
1143. VALINE-PYRUVATE-AMINOTRANSFER-RXN: PYRUVATE + VAL <=> 2-KETO-ISOVALERATE + L-ALPHA-ALANINE
1144. Val_tx: VAL => x_VAL
1145. XANPRIBOSYLTRAN-RXN: XANTHINE + PRPP => PPI + XANTHOSINE-5-PHOSPHATE
1146. XANTHOSINEPHOSPHORY-RXN: Pi + XANTHOSINE => RIBOSE-1P + XANTHINE
1147. XMPXAN-RXN: WATER + XANTHOSINE-5-PHOSPHATE => XANTHOSINE + Pi
1148. XYLISOM-RXN: CPD-15377 <=> D-XYLULOSE
1149. XYLITOL_tx: XYLITOL => x_XYLITOL
1150. XYLOSE_tx: x_XYLOSE => CPD-15377
1151. XYLULOKIN-RXN: D-XYLULOSE + ATP <=> XYLULOSE-5-PHOSPHATE + ADP + PROTON
1152. clpn_15iso_tx: CLPN_15iso => x_clpn_15iso
1153. clpn_16iso_tx: CLPN_16iso => x_clpn_16iso
1154. clpn_17iso_tx: CLPN_17iso => x_clpn_17iso
1155. clpn_tx: CLPN => x_clpn
1156. dATP_tx: DATP => x_dATP
1157. dCTP_tx: DCTP => x_dCTP
1158. dGTP_tx: DGTP => x_dGTP
1159. dTTP_tx: TTP => x_dTTP